Type: chemical
Organism: Homo sapiens

Targets:
- [this chemical] down-regulates the activity of TNF by binding. PMID 25455504

Regulator: etanercept
Identifier: CHEBI:4875